Organism: Pseudomonas aeruginosa PAO1
Location: Cytoplasmic
Specific function: catalytic activity

Protein: probable HIT family protein (PA1306)